MNXR168554: reaction in the MetaNetX namespace

Reaction: a 1-O-alkyl-2-acyl-sn-glycero-3-phosphocholine + sphing-4-enine = an N-acylsphing-4-enine + a 1-O-alkyl-sn-glycero-3-phosphocholine
Not balanced or not checked.

The same reaction in each source database:
- Rhea 44660: a 1-O-alkyl-2-acyl-sn-glycero-3-phosphocholine + sphing-4-enine = a 1-O-alkyl-sn-glycero-3-phosphocholine + an N-acylsphing-4-enine + H(+)
